Text mining of the figure suggests these Homo sapiens genes: LINC00261, ADAM17, MIR3163

Caption: Non-coding RNAs regulating Notch Signaling. non-coding RNAs, including miRNAs and lncRNAs, target Notch signaling through mechanisms that directly regulate the expression of one of the Notch receptors (left panel) or by inhibition of proteins involved in the Notch signaling pathway (right panel). The red arrow indicates down-regulation while the blue one indicates up-regulation.
Paper: Notch Signaling Regulation in HCC: From Hepatitis Virus to Non-Coding RNAs. Catia Giovannini, et al. Cells. 2021 Mar;10(3):521. PMC8000248, Figure 4
Pathway figure: Non-coding RNAs regulating Notch Signaling
